SynGO synapse annotation of Slc24a2
GO-CAM causal activity model. Organism: Mus musculus.
Rationale: Figure 13, 14: After a series of low-resolution confocal imaging, authors used immunogold EM to confirm NCKX2 (SLC24A2) localization to the pre- and post-synapse. Localization to synaptic terminals was more prominent than localization to dendritic spines, authors note "Only a minority of gold particles were located on spines". Knockout mice were used as controls.. Experimental description: Results: "Our study describes for the first time the detailed subcellular location of NCKX2 in the mouse brain, and suggests a non-synaptic impact on neuronal plasticity by modulating dendritic excitability." antibody: "affinity purified polyclonal NCKX2 antibody "N2F" (diluted 1:400). This antibody was raised in rabbits immunized with a glutathione S-transferase fusion protein encoding amino acids 384-463 of rat NCKX2, and affinity purified using a parallel maltose-binding protein-fusion (Li et al., 2006)."
Gene products: Slc24a2

Annotated activities:
1. activity of Slc24a2 [PMID 26410028]
   occurs in: presynapse (part of hippocampal formation) [PMID 26410028]